EC 2.6.1.19: 4-aminobutyrate-2-oxoglutarate transaminase (BRENDA) (part 4 of 5)

Tsuji, M.; Aida, N.; Obata, T.; Tomiyasu, M.; Furuya, N.; Kurosawa, K.; Errami, A.; Gibson, K.M.; Salomons, G.S.; Jakobs, C.; Osaka, H. A new case of GABA transaminase deficiency facilitated by proton MR spectroscopy (2010), J. Inherit. Metab. Dis., 33, 85-90.
Organisms: Homo sapiens
Cofactors: pyridoxal 5'-phosphate
Function: malfunction (patients with GABA-T deficiency show severe, nonspecific neurological manifestations, including psychomotor retardation, epilepsy, hypotonia, and hyperreflexia)
Source tissue: serum
Names used: 4-aminobutyrate aminotransferase; GABA transaminase; GABA-T; gamma-aminobutyrate: GABA transaminase

Jones, S.M.; Palmer, M.J. Activation of the tonic GABAC receptor current in retinal bipolar cell terminals by nonvesicular GABA release (2009), J. Neurophysiol., 102, 691-699.
Organisms: Carassius auratus
Inhibitors (-): vigabatrin (complete inhibition at 0.5 mM)
Source tissue: retina
Names used: GABA transaminase

Yang, J.; Johnson, C.; Shen, J. Detection of reduced GABA synthesis following inhibition of GABA transaminase using in vivo magnetic resonance signal of [13C]GABA C1 (2009), J. Neurosci. Methods, 182, 236-243.
Organisms: Rattus norvegicus
Inhibitors (-): gabaculine (highly specific GABAtransaminase inhibitor)
Source tissue: brain
Names used: GABA transaminase; GABA-T

Awad, R.; Muhammad, A.; Durst, T.; Trudeau, V.L.; Arnason, J.T. Bioassay-guided fractionation of lemon balm (Melissa officinalis L.) using an in vitro measure of GABA transaminase activity (2009), Phytother. Res., 23, 1075-1081.
Organisms: Rattus norvegicus
Natural substrates and products: 4-aminobutanoate + 2-oxoglutarate -> 4-oxobutanoate + L-glutamate
Cofactors: pyridoxal 5'-phosphate
Inhibitors (-): the methanol extract from Melissa officinalis is a potent in vitro inhibitor of GABA-T with IC50 of 0.55 mg/ml, inhibition decreases in the order: methanol extract, water extract, ethyl acetate extract and hexane extract (not inhibitory); oleanolic acid (20.2% inhibition at 0.1 mg/ml); rosmarinic acid (40.2% inhibition at 0.1 mg/ml); ursolic acid (19.9% inhibition at 0.1 mg/ml)
Source tissue: brain
Names used: GABA transaminase; GABA-T

Hawker, D.D.; Silverman, R.B. Synthesis and evaluation of novel heteroaromatic substrates of GABA aminotransferase (2012), Bioorg. Med. Chem., 20, 5763-5773.
Organisms: Sus scrofa
Substrates and products: 4-(aminomethyl)-1H-pyrrole-2-carboxylic acid + 2-oxoglutarate -> ?; 4-(aminomethyl)furan-2-carboxylic acid + 2-oxoglutarate -> ?; 4-(aminomethyl)furan-3-carboxylic acid + 2-oxoglutarate -> ?; 4-(aminomethyl)thiophene-2-carboxylic acid + 2-oxoglutarate -> ?; 4-(aminomethyl)thiophene-3-carboxylic acid + 2-oxoglutarate -> ?; 4-aminobutanoate + 2-oxoglutarate -> 4-oxobutanoate + L-glutamate; 5-(aminomethyl)-1H-pyrrole-2-carboxylic acid + 2-oxoglutarate -> ?; 5-(aminomethyl)furan-2-carboxylic acid + 2-oxoglutarate -> ?; 5-(aminomethyl)thiophene-2-carboxylic acid + 2-oxoglutarate -> ?
Inhibitors (-): 4-(aminomethyl)-1H-pyrrole-2-carboxylic acid; 4-(aminomethyl)furan-2-carboxylic acid; 4-(aminomethyl)furan-3-carboxylic acid; 4-(aminomethyl)thiophene-2-carboxylic acid; 4-(aminomethyl)thiophene-3-carboxylic acid; 5-(aminomethyl)-1H-pyrrole-2-carboxylic acid; 5-(aminomethyl)furan-2-carboxylic acid; 5-(aminomethyl)thiophene-2-carboxylic acid
Ki: 1.35 mM for 4-(aminomethyl)thiophene-2-carboxylic acid (pH 8.5, 25°C); 1.4 mM for 5-(aminomethyl)furan-2-carboxylic acid (pH 8.5, 25°C); 1.59 mM for 4-(aminomethyl)-1H-pyrrole-2-carboxylic acid (pH 8.5, 25°C); 1.64 mM for 4-(aminomethyl)furan-2-carboxylic acid (pH 8.5, 25°C); 2.14 mM for 5-(aminomethyl)-1H-pyrrole-2-carboxylic acid (pH 8.5, 25°C); 2.27 mM for 4-(aminomethyl)furan-3-carboxylic acid (pH 8.5, 25°C); 2.49 mM for 5-(aminomethyl)thiophene-2-carboxylic acid (pH 8.5, 25°C); 2.86 mM for 4-(aminomethyl)thiophene-3-carboxylic acid (pH 8.5, 25°C)
KM: 0.31 mM for 4-(aminomethyl)furan-2-carboxylic acid (pH 8.5, 25°C); 1.3 mM for 4-aminobutanoate (pH 8.5, 25°C); 1.4 mM for 4-(aminomethyl)-1H-pyrrole-2-carboxylic acid (pH 8.5, 25°C); 1.7 mM for 4-(aminomethyl)thiophene-2-carboxylic acid (pH 8.5, 25°C); 2.49 mM for 5-(aminomethyl)furan-2-carboxylic acid (pH 8.5, 25°C); 2.8 mM for 4-(aminomethyl)furan-3-carboxylic acid (pH 8.5, 25°C); 6.3 mM for 5-(aminomethyl)thiophene-2-carboxylic acid (pH 8.5, 25°C); 9.5 mM for 5-(aminomethyl)-1H-pyrrole-2-carboxylic acid (pH 8.5, 25°C); 10 mM for 4-(aminomethyl)thiophene-3-carboxylic acid (pH 8.5, 25°C)
kcat: 0.0000138 s-1 for 4-(aminomethyl)furan-3-carboxylic acid (pH 8.5, 25°C); 0.000025 s-1 for 5-(aminomethyl)-1H-pyrrole-2-carboxylic acid (pH 8.5, 25°C); 0.0000383 s-1 for 4-(aminomethyl)furan-2-carboxylic acid (pH 8.5, 25°C); 0.000056 s-1 for 4-(aminomethyl)-1H-pyrrole-2-carboxylic acid (pH 8.5, 25°C); 0.000086 s-1 for 4-(aminomethyl)thiophene-2-carboxylic acid (pH 8.5, 25°C); 0.00016 s-1 for 5-(aminomethyl)thiophene-2-carboxylic acid (pH 8.5, 25°C); 0.00056 s-1 for 5-(aminomethyl)furan-2-carboxylic acid (pH 8.5, 25°C); 0.81 s-1 for 4-aminobutanoate (pH 8.5, 25°C)
Source tissue: brain
pH optimum: 8.5 (assay at)
Temperature optimum: 25 °C (assay at)
Names used: GABA-AT; gamma-aminobutyrate transaminase

Juncosa, J.I.; Groves, A.P.; Xia, G.; Silverman, R.B. Probing the steric requirements of the gamma-aminobutyric acid aminotransferase active site with fluorinated analogues of vigabatrin (2013), Bioorg. Med. Chem., 21, 903-911.
Organisms: Sus scrofa
Substrates and products: 4-aminobutanoate + 2-oxoglutarate -> 4-oxobutanoate + L-glutamate
Inhibitors (-): vigabatrin
KM: 2.2 mM for 4-aminobutanoate (pH 8.6, temperature not specified in the publication)
Source tissue: brain
pH optimum: 8.6 (assay at)
Names used: GABA-AT; gamma-aminobutyric acid aminotransferase

Simpson, J.; Clark, S.; Portt, A.; Allan, W.; Makhmoudova, A.; Rochon, A.; Shelp, B. gamma-aminobutyrate transaminase limits the catabolism of gamma-aminobutyrate in cold-stressed arabidopsis plants: Insights from an overexpression mutant (2010), Botany, 88, 522-527.
Organisms: Arabidopsis thaliana
Function: malfunction (constitutive overexpression lines of GABA-T are generated in Arabidopsis. Brief cold treatments increases leaf GABA concentrations in both the WT and transgenic line OX1, but the concentrations in OX1 is consistently lower. These findings confirm that GABA-T limits the catabolism of GABA when its production is stimulated by stress, and suggest a bioengineering strategy for improving the availability of succinate semialdehyde for the Krebs cycle or GLYR1, a potential redox-modulating reaction during stress)
Names used: GABA-T; gamma-aminobutyrate transaminase

Trobacher, C.; Clark, S.; Bozzo, G.; Mullen, R.; DeEll, J.; Shelp, B. Catabolism of GABA in apple fruit: Subcellular localization and biochemical characterization of two gamma-aminobutyrate transaminases (2013), Postharvest Biol. Technol., 75, 106-113.
Organisms: Malus domestica
Protein: GABA-T1 (J9XGP8), GABA-T2 (J9XGZ5)
Substrates and products: 4-aminobutanoate + glyoxylate -> 4-oxobutanoate + glycine; 4-aminobutanoate + pyruvate -> 4-oxobutanoate + L-alanine
Cofactors: pyridoxal 5'-phosphate
Inhibitors (-): 5-amino-1,3-cyclohexadienylcarboxylate; Aminooxyacetate; beta-Alanine moderate inhibitor; moderate inhibitor; ornithine moderate inhibitor; moderate inhibitor
Localisation: mitochondrion
Molecular weight: 54200 SDS-PAGE, single recombinant truncated MdGABA-T
Temperature optimum: 25 assay at
Cloning: removal of the N-terminal targeting presequences yields good recovery of the soluble recombinant proteins in Escherichia coli when they are co-expressed with the GroES/EL molecular chaperone complex
Names used: GABA-T; gamma-aminobutyrate transaminase; MdGABA-T1; MdGABA-T2
KM (mM): 0.0165 glyoxylate pH 9, 25°C, fixed substrate: 4-aminobutanoate; 0.0188 pyruvate pH 9, 25°C, fixed substrate: 4-aminobutanoate; 0.023 pyruvate pH 9, 25°C, fixed substrate: 4-aminobutanoate; 0.039 glyoxylate pH 9, 25°C, fixed substrate: 4-aminobutanoate; 0.077 4-aminobutanoate pH 9, 25°C, fixed substrate: pyruvate; 0.099 4-aminobutanoate pH 9, 25°C, fixed substrate: glyoxylate; 0.135 4-aminobutanoate pH 9, 25°C, fixed substrate: glyoxylate; 0.165 4-aminobutanoate pH 9, 25°C, fixed substrate: pyruvate
kcat (1/s): 0.74 glyoxylate pH 9, 25°C, fixed substrate: 4-aminobutanoate; 0.8 pyruvate pH 9, 25°C, fixed substrate: 4-aminobutanoate; 0.84 4-aminobutanoate pH 9, 25°C, fixed substrate: pyruvate; 1 4-aminobutanoate pH 9, 25°C, fixed substrate: glyoxylate; 2.6 glyoxylate pH 9, 25°C, fixed substrate: 4-aminobutanoate; 2.6 4-aminobutanoate pH 9, 25°C, fixed substrate: pyruvate; 2.7 pyruvate pH 9, 25°C, fixed substrate: 4-aminobutanoate; 2.7 4-aminobutanoate pH 9, 25°C, fixed substrate: glyoxylate
pH Optimum: 9 assay at
pH Range: 8.5 9.5 maximal activity
kcat/KM (1/mM/s): 10.4 4-aminobutanoate pH 9, 25°C, fixed substrate: glyoxylate; 10.9 4-aminobutanoate pH 9, 25°C, fixed substrate: pyruvate; 16.1 4-aminobutanoate pH 9, 25°C, fixed substrate: pyruvate; 19.5 4-aminobutanoate pH 9, 25°C, fixed substrate: glyoxylate; 42.7 pyruvate pH 9, 25°C, fixed substrate: 4-aminobutanoate; 45.7 glyoxylate pH 9, 25°C, fixed substrate: 4-aminobutanoate; 66.6 glyoxylate pH 9, 25°C, fixed substrate: 4-aminobutanoate; 116 pyruvate pH 9, 25°C, fixed substrate: 4-aminobutanoate

Besse, A.; Wu, P.; Bruni, F.; Donti, T.; Graham, B.H.; Craigen, W.J.; McFarland, R.; Moretti, P.; Lalani, S.; Scott, K.L.; Taylor, R.W.; Bonnen, P.E. The GABA transaminase, ABAT, is essential for mitochondrial nucleoside metabolism (2015), Cell Metab., 21, 417-427.
Organisms: Homo sapiens
Protein: ABAT (P80404)
Function: physiological function (mutations in the enzyme cause an autosomal recessive neurometabolic disorder and mitochondrial DNA depletion syndrome (MDS). ABAT functions in the mitochondrial nucleoside salvage pathway to facilitate conversion of dNDPs to dNTPs. Inhibition of ABAT by Vigabatrin causes depletion of mtDNA in photoreceptor cells that is prevented through addition of dNTPs in cell culture media)
Localisation: mitochondrion
Variants: L211F (homozygous missense mutation idientified in in a family with encephalomyopathic mitochondrial DNA depletion syndrome)
Application: medicine (in a family with encephalomyopathic mitochondrial DNA depletion syndrome, the homozygous missense mutation L211F in ABAT results in elevated GABA in subjects' brains as well as decreased mtDNA levels in subjects' fibroblasts)
Names used: ABAT

Mathew, B.; Ahsan, M. Molecular recognisation of 3a, 4-dihydro-3-H-indeno [1, 2-C] pyrazole-2-carboxamide/carbothioamide anticonvulsant analogues towards GABA-aminotransferase - an in silico approach (2014), Cent. Nerv. Syst. Agents Med. Chem., 14, 39-42.
Organisms: Sus scrofa
Protein: ABAT (P80147)
Inhibitors (-): N-(4-bromophenyl)-3-(4-chlorophenyl)-6,7-dimethoxy-3a,4-dihydroindeno[1,2-c]pyrazole-2(3H)-carboxamide (molecular docking to propose the binding interaction with a three-dimensional structural model of the gamma-aminobutyric acid amino transferase. The compound successfully binds to the active pocket of the enzyme with good predicted affinities); N-(4-bromophenyl)-3-(4-fluorophenyl)-6,7-dimethoxy-3a,4-dihydroindeno[1,2-c]pyrazole-2(3H)-carboxamide (molecular docking to propose the binding interaction with a three-dimensional structural model of the gamma-aminobutyric acid amino transferase. The compound successfully binds to the active pocket of the enzyme with good predicted affinities)
IC50: 0.086 mM for N-(4-bromophenyl)-3-(4-chlorophenyl)-6,7-dimethoxy-3a,4-dihydroindeno[1,2-c]pyrazole-2(3H)-carboxamide (predicted value, pH not specified in the publication, temperature not specified in the publication); 0.149 mM for N-(4-bromophenyl)-3-(4-fluorophenyl)-6,7-dimethoxy-3a,4-dihydroindeno[1,2-c]pyrazole-2(3H)-carboxamide (predicted value, pH not specified in the publication, temperature not specified in the publication)

Han, Y.; Cao, D.; Li, X.; Zhang, R.; Yu, F.; Ren, Y.; An, L. Attenuation of gamma-aminobutyric acid (GABA) transaminase activity contributes to GABA increase in the cerebral cortex of mice exposed to beta-cypermethrin (2014), Hum. Exp. Toxicol., 33, 317-324.
Organisms: Mus musculus
Protein: Abat (P61922)
Inhibitors (-): beta-cypermethrin (GABA transaminase activity detected is significantly decreased in the cerebral cortex of mice 2 h after beta-cypermethrin administration. beta-Cypermethrin (80 mg/kg) significantly increases GABA levels in the cerebral cortex of mice, at both 2 and 4 h after treatment, compared with the control. The number of positive granules is increased in the cerebral cortex of mice 4 h after exposure to 80 mg/kg beta-cypermethrin. No significant changes are found in glutamate decarboxylase activity, or the expression of GABA transaminase protein and GABAB receptors mRNA, in the cerebral cortex of mice, except that 80 mg/kg beta-cypermethrin causes a significant decrease in GABAA receptors mRNA expression 4 h after administration)
Source tissue: brain; cerebral cortex

Lee, H.; Doud, E.H.; Wu, R.; Sanishvili, R.; Juncosa, J.I.; Liu, D.; Kelleher, N.L.; Silverman, R.B. Mechanism of inactivation of gamma-aminobutyric acid aminotransferase by (1S,3S)-3-amino-4-difluoromethylene-1-cyclopentanoic acid (CPP-115) (2015), J. Am. Chem. Soc., 137, 2628-2640.
Organisms: Sus scrofa
Protein: ABAT (P80147)
Inhibitors (-): (1S,2S,3E)-2-amino-3-(fluoromethylidene)cyclopentanecarboxylic acid (monofluorinated analog of inhibitor CPP-115. Compound produces a metabolite that induces disruption of the Glu270-Arg445 salt bridge of GABA transaminase to accommodate interaction between the metabolite formyl group and Arg445. The inactivation mechanism is initiated by Schiff base formation with the active site pyridoxal 5'-phosphate, followed by gamma-proton removal); (1S,2S,3Z)-2-amino-3-(fluoromethylidene)cyclopentanecarboxylic acid (monofluorinated analog of inhibitor CPP-115. Compound produces a metabolite that induces disruption of the Glu270-Arg445 salt bridge of GABA transaminase to accommodate interaction between the metabolite formyl group and Arg445. The inactivation mechanism is initiated by Schiff base formation with the active site pyridoxal 5'-phosphate, followed by gamma-proton removal)
Source tissue: brain
Crystal structure: crystal structures of enzyme inactivated by inhibitors (1S,2S,3E)-2-amino-3-(fluoromethylidene)cyclopentanecarboxylic acid and (1S,2S,3Z)-2-amino-3-(fluoromethylidene)cyclopentanecarboxylic acid. The Arg445-Glu270 salt bridge in the active site is disrupted during inactivation, and Glu270 rotates away from its original position to accommodate a weak electrostatic or hydrogen-bonding interaction between the formyl group of a metabolite and Arg445

So, J.; Lim, Y.; Kim, S.; Kim, H.; Rhee, I. Co-expression of gamma-aminobutyrate aminotransferase and succinic semialdehyde dehydrogenase genes for the enzymatic analysis of gamma-aminobutyric acid in Escherichia coli (2013), J. Appl. Biol. Chem., 56, 89-93.
Organisms: Pseudomonas fluorescens, Pseudomonas fluorescens KCCM 12537
Substrates and products: 4-aminobutanoate + pyruvate -> 4-oxobutanoate + L-alanine [Pseudomonas fluorescens, Pseudomonas fluorescens KCCM 12537]; 5-aminovaleric acid + pyruvate -> 5-oxopentanoate + L-alanine (product: 47.7% of the activity with 4-aminobutanoate) [Pseudomonas fluorescens, Pseudomonas fluorescens KCCM 12537]; GABase activity against beta-alanine, epsilon-amino-n-caproic acid, L-ornithine, L-lysine, and L-aspartic acid is between 0.3 to 2.3% of the activity against 4-aminobutanoate [Pseudomonas fluorescens, Pseudomonas fluorescens KCCM 12537]
Variants: synthesis (simultaneous expression of gamma-aminobutyric acid aminotransferase gabT and succinic semialdehyde dehydrogenase gabD genes in Escherichia coli. The mixture of both enzymes, called GABase, is the key enzyme for the enzymatic analysis of GABA) [Pseudomonas fluorescens]
pH stability: 6-9 (so-called GABase, mixture of gamma-aminobutyric acid aminotransferase gabT and succinic semialdehyde dehydrogenase gabD, more than 75% of initial activity for 24 h at 4°C) [Pseudomonas fluorescens]
Thermal stability: 25-35 °C (so-called GABase, mixture of gamma-aminobutyric acid aminotransferase gabT and succinic semialdehyde dehydrogenase gabD, pH 8.6, 30 min, more than 80% of initial activity) [Pseudomonas fluorescens]
Cloning: expression in Escherichia coli [Pseudomonas fluorescens]

Maguire, S.E.; Rhoades, S.; Chen, W.F.; Sengupta, A.; Yue, Z.; Lim, J.C.; Mitchell, C.H.; Weljie, A.M.; Sehgal, A. Independent effects of gamma-aminobutyric acid transaminase (GABAT) on metabolic and sleep homeostasis (2015), J. Biol. Chem., 290, 20407-20416.
Organisms: Drosophila melanogaster
Function: physiological function (loss of GABA transaminase increases sleep, and affects metabolism such that flies lacking GABA transaminase fail to survive on carbohydrate media. GABA degradation product glutamate, rather than succinic semialdehyde, accounts for the metabolic phenotype of the mutants. Inhibition of GABA transaminase affects energetic pathways. Mutants display a general disruption in bioenergetics. The effects of GABA transaminase on sleep do not depend upon glutamate, indicating that GABAT regulates metabolic and sleep homeostasis through independent mechanisms)

Patel, J.; Dholakiya, B.; Mishra, N. In vitro brain GABA-transaminase activity of 1-(4-acetylphenyl)-3-aryloxypyrrolidine-2,5-dione derivatives (2013), J. Pharm. Res., 6, 442-446.
Organisms: Mus musculus
Protein: Abat (P61922)
Inhibitors (-): 1-(4-acetylphenyl)-3-(4-bromophenyloxy)-pyrrolidine-2,5-dione; 1-(4-acetylphenyl)-3-(salicyldehydroxy)-pyrrolidine-2,5-dione
IC50: 0.1 mM for 1-(4-acetylphenyl)-3-(4-bromophenyloxy)-pyrrolidine-2,5-dione (pH 7.5, 37°C); 0.16 mM for 1-(4-acetylphenyl)-3-(salicyldehydroxy)-pyrrolidine-2,5-dione (pH 7.5, 37°C)
Source tissue: brain

Cao, J.; Barbosa, J.M.; Singh, N.; Locy, R.D. GABA transaminases from Saccharomyces cerevisiae and Arabidopsis thaliana complement function in cytosol and mitochondria (2013), Yeast, 30, 279-289.
Organisms: Arabidopsis thaliana
Protein: POP2 (Q94CE5)
Function: physiological function (Arabidopsis thaliana GABA-T functionally complements a Saccharomyces cerevisiae Uga1 mutant lacking GABA transaminase activity, despite mitochondrial localization of the Arabidopsis thaliana enzyme and cytosolic localization of the yeast enzyme. Recombinant GABA-T rescues mutant yeast's GABA growth defect, thermosensitivity and limiting production of reactive oxygen species, but GABA-T is about half as efficient in doing so Saccharomyces cerevisiae Uga1 gene product)
Names used: Pop2

Kim, H.T.; Khang, T.U.; Baritugo, K.A.; Hyun, S.M.; Kang, K.H.; Jung, S.H.; Song, B.K.; Park, K.; Oh, M.K.; Kim, G.B.; Kim, H.U.; Lee, S.Y.; Park, S.J.; Joo, J.C. Metabolic engineering of Corynebacterium glutamicum for the production of glutaric acid, a C5 dicarboxylic acid platform chemical (2019), Metab. Eng., 51, 99-109 .
Organisms: Corynebacterium glutamicum
Protein: A0A0U4XQS6
Natural substrates and products: 4-aminobutanoate + 2-oxoglutarate -> succinate semialdehyde + L-glutamate
Cofactors: pyridoxal 5'-phosphate
Function: physiological function (production of glutaric acid depends on the expression of native gabT (EC 2.6.1.48) and gabD of Corynebacterium glutamicum, or on heterologous expression of davT (EC 2.6.1.48) and davD (EC 1.2.1.20) from Pseudomonas putida encoding 5-aminovalerate aminotransferase, and glutarate semialdehyde, respectively)
Variants: metabolic engineering of Corynebacterium glutamicum for the production of glutaric acid, a C5 dicarboxylic acid platform chemical, by co-expression of Pseudomonas putida davT, davB, and davD genes encoding lysine 2-monooxygenase, delta-aminovaleramidase, and glutarate semialdehyde dehydrogenase, respectively, in Corynebacterium glutamicum. Method optimization and evaluation. The glutaric acid biosynthesis pathway constructed in recombinant Corynebacterium glutamicum is engineered by examining strong synthetic promoters H30 and H36, Corynebacterium glutamicum codon-optimized davTDBA genes, and modification of davB gene with an N-terminal His6-tag to improve the production of glutaric acid. The use of N-terminal His6-tagged DavB is most suitable for the production of glutaric acid from glucose. Fed-batch fermentation on of the final engineered Corynebacterium glutamicum H30_GAHis strain, expressing davTDA genes along with davB fused with His6-tag at N-terminus can produce 24.5 g/l of glutaric acid with low accumulation of L-lysine (1.7 g/l), wherein 5-aminovaleric acid (5-AVA) ccumulation is not observed during fermentation. Metabolically engineered Corynebacterium glutamicum strain KCTC H30_GA-2 (engineered strain KCTC 1857) is able for catalysis of the biosynthesis of glutaric acid from glucose. Method optimization and evaluation, overview
Cloning: gene davD, recombinant expression in Corynebacterium glutamicum strain KCTC 1857, coexpression with 5-aminovalerate transaminase (davT, EC 2.6.1.48) from Pseudomonas putida, glutarate semialdehyde dehydrogenase (gabT, EC 1.2.1.20) from Pseudomonas putida, and NADP-dependent succinic semialdehyde dehydrogenase (gabD, EC 1.2.1.79) from Corynebacterium glutamicum, as well as N-terminal His6-tagged lysine 2-monooxygenase (davB, EC 1.13.12.2) from Pseudomonas putida
Names used: 4-aminobutyrate-2-oxoglutarate transaminase; GabT

Iftikhar, H.; Batool, S.; Deep, A.; Narasimhan, B.; Sharma, P.; Malhotra, M. In silico analysis of the inhibitory activities of GABA derivatives on 4-aminobutyrate transaminase (2017), Arab. J. Chem., 10, S1267-S1275 .
Organisms: Homo sapiens, Sus scrofa
Protein: ABAT (P80404) [Homo sapiens]; ABAT (P80147) [Sus scrofa]
Natural substrates and products: 4-aminobutanoate + 2-oxoglutarate -> succinate semialdehyde + L-glutamate [Sus scrofa, Homo sapiens]
Cofactors: pyridoxal 5'-phosphate [Sus scrofa, Homo sapiens]
Inhibitors (-): 4-(1,3-dioxoisoindolin-2-yl)-N-(4-ethylphenyl)butanamide [Homo sapiens, Sus scrofa]; 4-(1,3-dioxoisoindolin-2-yl)-N-(4-fluorophenyl)butanamide [Homo sapiens, Sus scrofa]; 4-(1,3-dioxoisoindolin-2-yl)-N-(4-iodophenyl)butanamide [Homo sapiens, Sus scrofa]; 4-(1,3-dioxoisoindolin-2-yl)-N-(4-methoxyphenyl)butanamide [Homo sapiens, Sus scrofa]; 4-(1,3-dioxoisoindolin-2-yl)-N-(4-nitrophenyl)butanamide [Homo sapiens, Sus scrofa]; 4-(1,3-dioxoisoindolin-2-yl)-N-p-tolylbutanamide [Homo sapiens, Sus scrofa]; 4-(1,3-dioxoisoindolin-2-yl)-N-phenylbutanamide [Homo sapiens, Sus scrofa]; a series of gamma-aminobutyric acid (GABA) derivatives obtained from 4-(1,3-dioxoisoindolin-2-yl)butanoic acid are synthesized and analyzed as inhibitory ligands docking against human ABAT as well as pig ABAT receptors. Active site docking study, overview [Homo sapiens, Sus scrofa]; N-(2,4-dichlorophenyl)-4-(1,3-dioxoisoindolin-2-yl)butanamide [Homo sapiens, Sus scrofa]; N-(2,4-difluorophenyl)-4-(1,3-dioxoisoindolin-2-yl)butanamide [Homo sapiens, Sus scrofa]; N-(4-bromophenyl)-4-(1,3-dioxoisoindolin-2-yl)butanamide [Homo sapiens, Sus scrofa]; N-(4-chloro-2-iodophenyl)-4-(1,3-dioxoisoindolin-2-yl)butanamide [Homo sapiens, Sus scrofa]; N-(4-chloro-2-methylphenyl)-4-(1,3-dioxoisoindolin-2-yl)butanamide [Homo sapiens, Sus scrofa]; N-(4-chlorophenyl)-4-(1,3-dioxoisoindolin-2-yl)butanamide [Homo sapiens, Sus scrofa]
Function: homology structure modeling using pig ABAT as template (PDB ID 6B6G) [Sus scrofa, Homo sapiens]
Localisation: mitochondrion [Sus scrofa, Homo sapiens]
Names used: 4-aminobutyrate transaminase [Sus scrofa, Homo sapiens]; ABAT [Sus scrofa, Homo sapiens]

Hong, J.; Kim, K.J. Crystal structure of gamma-aminobutyrate aminotransferase in complex with a PLP-GABA adduct from Corynebacterium glutamicum (2019), Biochem. Biophys. Res. Commun., 514, 601-606 .
Organisms: Corynebacterium glutamicum, Corynebacterium glutamicum ATCC 13032, Corynebacterium glutamicum BCRC 11384, Corynebacterium glutamicum DSM 20300, Corynebacterium glutamicum JCM 1318, Corynebacterium glutamicum LMG 3730, Corynebacterium glutamicum NCIMB 10025
Protein: Cgl0479 (Q8NT35) [Corynebacterium glutamicum, Corynebacterium glutamicum ATCC 13032, Corynebacterium glutamicum BCRC 11384, Corynebacterium glutamicum DSM 20300, Corynebacterium glutamicum JCM 1318, Corynebacterium glutamicum LMG 3730, Corynebacterium glutamicum NCIMB 10025]
Natural substrates and products: 4-aminobutanoate + 2-oxoglutarate <=> succinate semialdehyde + L-glutamate [Corynebacterium glutamicum, Corynebacterium glutamicum LMG 3730, Corynebacterium glutamicum BCRC 11384, Corynebacterium glutamicum ATCC 13032, Corynebacterium glutamicum JCM 1318, Corynebacterium glutamicum NCIMB 10025, Corynebacterium glutamicum DSM 20300]
Cofactors: pyridoxal 5'-phosphate (PLP, the PLP-GABA-binding pocket is located at the interface of the dimer formation and is composed of one alpha-helix (alpha4) with four loops (beta5-alpha5, beta7-alpha9, beta8-alpha10, and alpha12-alpha13). The positively charged pyridine nitrogen of PLP makes a salt bridge with the carboxylate group of Asp259. The hydroxyl group of the pyridine ring is hydrogen bonded with Gln262 and Lys288. Moreover, the pyridine ring is stabilized by being sandwiched between Tyr157 and Ile261, contributing to generation of van der Waals interactions. The phosphate group of PLP is stabilized by hydrogen bonds with the main chain nitrogen atoms of Gly130 and Ala131. The main chain of Thr317 from the neighboring monomer is also involved in hydrogen bonding with the phosphate group. The carboxylate group of GABA interacts with the N-terminus and the NE atom of Arg160, and Ile69 and Tyr157 form a substrate binding pocket. Ligand binding and binding site structure, overview) [Corynebacterium glutamicum]
Function: evolution (transaminases structure comparisons, overview) [Corynebacterium glutamicum]; metabolism (the enzyme takes part in the GABA shunt pathway and GABA uptake/assimilation pathway in Corynebacterium glutamicum) [Corynebacterium glutamicum]; active site structure analysis, the epsilon-amino group of Lys288, the catalytic residue of CgGABA-AT, may form an internal aldimine with the aldehydic carbon of PLP, which is required for catalysis [Corynebacterium glutamicum]
pH optimum: 8 (assay at) [Corynebacterium glutamicum]
Temperature optimum: 25 °C (assay at) [Corynebacterium glutamicum]
Crystal structure: purified enzyme in complex with GABA and PLP, sitting drop vapor diffusion method, mixing of 0.001 ml of 42 mg/ml protein in 40 mM Tris-HCl, pH 8.0, and 300 mM sodium chloride, with 0.001 ml of reservoir solution containing 25% w/v PEG 3350, 0.1 M Bis-Tris, pH 6.5, and 0.2 M sodium chloride, and equilibration against 0.05 ml of reservoir solution method optimization, 20°C, X-ray diffraction structure determination and analysis at 1.90 A resolution, molecular replacement using the structure of GABA-AT from Paenarthrobacter aurescens TC1 (PDB ID 4ATP) as a search model [Corynebacterium glutamicum]
Cloning: gene Cgl0479, DNA and amino acid sequence comparisons, recombinant expression of His6-tagged enzyme in Escherichia coli strain BL21(DE3)-T1R [Corynebacterium glutamicum]
Purification: recombinant His6-tagged enzyme from Escherichia coli strain BL21(DE3)-T1R by nickel affinity chromatography and gel filtration [Corynebacterium glutamicum]
Names used: CgGABA-AT [Corynebacterium glutamicum]; GABA aminotransferase [Corynebacterium glutamicum]; GABA-AT [Corynebacterium glutamicum]; gamma-aminobutyrate aminotransferase [Corynebacterium glutamicum]

Richter, A.A.; Mais, C.N.; Czech, L.; Geyer, K.; Hoeppner, A.; Smits, S.H.J.; Erb, T.J.; Bange, G.; Bremer, E. Biosynthesis of the stress-protectant and chemical chaperon ectoine biochemistry of the transaminase EctB (2019), Front. Microbiol., 10, 2811 .
Organisms: Paenibacillus lautus, Paenibacillus lautus Y412MC10
Protein: D3EKC0 (cf. EC 2.6.1.76; isolated from the effluent of a hot spring in the Yellowstone National Park (United States)) [Paenibacillus lautus, Paenibacillus lautus Y412MC10]
Natural substrates and products: 4-aminobutanoate + 2-oxoglutarate -> succinate semialdehyde + L-glutamate [Paenibacillus lautus, Paenibacillus lautus Y412MC10]
Substrates and products: (Pl)EctB also preferably catalyzes a EctB-type reaction, EC 2.6.1.76 [Paenibacillus lautus, Paenibacillus lautus Y412MC10]
Cofactors: pyridoxal 5'-phosphate (PLP, residue Lys274 attaches the PLP cofactor to enzyme (Pl)EctB. The architecture of the PLP-binding site, formed by two monomeric subunits, overview) [Paenibacillus lautus]
KM: Michaelis-Menten kinetics [Paenibacillus lautus]
Function: evolution (EctB-type proteins are highly conserved) [Paenibacillus lautus]; structural homology modeling of (Pl)EctB usimg the crystal structure of the GABA transaminase from Arthrobacter aurescens (PDB ID 4ATP, EC 2.6.1.19) as template [Paenibacillus lautus]
Source tissue: cell culture (growth at temperatures of up to 50°C) [Paenibacillus lautus]
Variants: K274A (site-directed mutagenesis, the mutant is unable to bind cofactor PLP and is catalytically inactive) [Paenibacillus lautus]; K274H (site-directed mutagenesis, the mutant is unable to bind cofactor PLP and is catalytically inactive. This amino acid substitution does not affect the quaternary assembly of the mutant protein) [Paenibacillus lautus]; K274R (site-directed mutagenesis, the mutant is unable to bind cofactor PLP and is catalytically inactive) [Paenibacillus lautus]
Subunits: homotetramer (4 * 49100, recombinant Strep II-tagged enzyme, SDS-PAGE) [Paenibacillus lautus]
Molecular weight: 200000 Da (about, recombinant Strep II-tagged enzyme, gel filtration) [Paenibacillus lautus]
Cloning: gene ectB, recombinant overexpression of codon-optimized version of (Pl)ectB as N-terminally Strep II-tagged protein from modified plasmid pLC52 in Escherichia coli strain BL21 and TOP10 cells [Paenibacillus lautus]
Purification: recombinant Strep II-tagged enzyme from Escherichia coli by streptavidin-affinity chromatography [Paenibacillus lautus]
Names used: GABA-TA [Paenibacillus lautus]; see also EC 2.6.1.76 [Paenibacillus lautus]

Zhang, S.; Qian, X.; Chang, S.; Dismukes, G.C.; Bryant, D.A. Natural and synthetic variants of the tricarboxylic acid cycle in cyanobacteria introduction of the GABA shunt into Synechococcus sp. PCC 7002 (2016), Front. Microbiol., 7, 1972 .
Organisms: Synechococcus sp. PCC 6803, Synechococcus sp. PCC 7002
Protein: argD (P73133) [Synechococcus sp. PCC 6803]; B1XNF8 [Synechococcus sp. PCC 7002]
Natural substrates and products: 4-aminobutyrate + 2-oxoglutarate -> succinic semialdehyde + L-glutamate [Synechococcus sp. PCC 7002, Synechococcus sp. PCC 6803]; N2-acetyl-L-ornithine + 2-oxoglutarate -> N-acetyl-L-glutamate 5-semialdehyde + L-glutamate (reaction of EC 2.6.1.11) [Synechococcus sp. PCC 7002]; N2-acetyl-L-ornithine + 2-oxoglutarate -> N-acetyl-L-glutamate 5-semialdehyde + L-glutamate (reaction of EC 2.6.1.19) [Synechococcus sp. PCC 6803]
Substrates and products: N-acetylornithine aminotransferase is a bifunctional enzyme that has both N-acetylornithine aminotransferase (EC 2.6.1.11) and GABA aminotransferase activities [Synechococcus sp. PCC 7002, Synechococcus sp. PCC 6803]; N2-acetyl-L-ornithine + 2-oxoglutarate -> N-acetyl-L-glutamate 5-semialdehyde + L-glutamate (reaction of EC 2.6.1.11) [Synechococcus sp. PCC 6803]
Cofactors: pyridoxal 5'-phosphate [Synechococcus sp. PCC 7002, Synechococcus sp. PCC 6803]
Function: metabolism (in cyanobacteria 2-oxoglutarate dehydrogenase (2-OGDH) is missing. A bypass route via succinic semialdehyde (SSA), which utilizes 2-oxoglutarate decarboxylase (OgdA) and succinic semialdehyde dehydrogenase (SsaD) to convert 2-oxoglutarate (2-OG) into succinate, is identified, thus completing the TCA cycle in most cyanobacteria. In addition to the glyoxylate shunt that occurs in a few of cyanobacteria, the existence of a third variant of the TCA cycle connects these metabolites. The gamma-aminobutyric acid (GABA) shunt, is considered to be ambiguous because the GABA aminotransferase is missing in many cyanobacteria. N-acetylornithine aminotransferase (ArgD) can function as a GABA aminotransferase and, together with glutamate decarboxylase (GadA), it can complete a functional GABA shunt. Metabolite profiling of seven Synechococcus sp. PCC 7002 mutant strains related to these two routes to succinate proves the functional connectivity) [Synechococcus sp. PCC 7002, Synechococcus sp. PCC 6803]; physiological function (N-acetylornithine aminotransferase is a bifunctional enzyme that has both N-acetylornithine aminotransferase (EC 2.6.1.11) and GABA aminotransferase activities. N-acetylornithine aminotransferase (ArgD) can function as a GABA aminotransferase and, together with glutamate decarboxylase (GadA), it can complete a functional GABA shunt, metabolic profiling of glutamate decarboxylase expression strains) [Synechococcus sp. PCC 6803]; physiological function (N-acetylornithine aminotransferase is a bifunctional enzyme that has both N-acetylornithine aminotransferase (EC 2.6.1.11) and GABA aminotransferase activities. N-acetylornithine aminotransferase (ArgD) can function as a GABA aminotransferase and, together with glutamate decarboxylase (GadA, from Synechococcus sp. strain 6803) which is recombinantly expressed in strain Synechococcus sp. 7002, it can complete a functional GABA shunt, metabolic profiling of glutamate decarboxylase expression strains) [Synechococcus sp. PCC 7002]
pH optimum: 9 (assay at) [Synechococcus sp. PCC 7002, Synechococcus sp. PCC 6803]
Temperature optimum: 22 °C (assay at room temperature) [Synechococcus sp. PCC 7002, Synechococcus sp. PCC 6803]
Cloning: gene argD, functional recombinant expression of N-terminally His10-tagged enzyme in Escherichia coli strain DH5alpha [Synechococcus sp. PCC 7002, Synechococcus sp. PCC 6803]
Purification: recombinant N-terminally His10-tagged enzyme from Escherichia coli strain DH5alpha by nickel affinity chromatography and ultrafiltration [Synechococcus sp. PCC 7002, Synechococcus sp. PCC 6803]
Names used: argD [Synechococcus sp. PCC 7002, Synechococcus sp. PCC 6803]; argD6803 [Synechococcus sp. PCC 6803]; argD7002 [Synechococcus sp. PCC 7002]; GABA aminotransferase [Synechococcus sp. PCC 7002, Synechococcus sp. PCC 6803]; see also EC 2.6.1.11 [Synechococcus sp. PCC 7002, Synechococcus sp. PCC 6803]; slr1022 [Synechococcus sp. PCC 7002, Synechococcus sp. PCC 6803]